MNXR179296: ALDOSE1EPIM-RXN

Reaction: alpha-D-galactose (MNXM1364486) = aldehydo-D-galactose (MNXM162496)
Mass and charge balanced.

The same reaction in each source database:
- ModelSEED rxn30604 (ALDOSE1EPIM-RXN; reac_171): Galactose = alpha-D-Galactose
